Malonyl-CoA biosynthesis in Ralstonia pickettii (strain 12J)

Class: Lipid metabolism

Sub-pathway: malonyl-CoA from acetyl-CoA
Step 1 of 1: Acetyl-coenzyme A carboxylase carboxyl transferase subunit alpha, gene accA (Rpic_1010), UniProt B2U9Q0, EC 2.1.3.15
  N(6)-carboxybiotinyl-L-lysyl-[protein] + acetyl-CoA = N(6)-biotinyl-L-lysyl-[protein] + malonyl-CoA [RHEA:54728]
  Location: Cytoplasm
  Function: Component of the acetyl coenzyme A carboxylase (ACC) complex. First, biotin carboxylase catalyzes the carboxylation of biotin on its carrier protein (BCCP) and then the CO(2) group is transferred by the carboxyltransferase to acetyl-CoA to form malonyl-CoA.
  Evidence for the pathway: by sequence model
